Organism: Candida glabrata (strain ATCC 2001 / BCRC 20586 / JCM 3761 / NBRC 0622 / NRRL Y-65 / CBS 138) (Yeast) (Nakaseomyces glabratus)

Sub-pathway: lanosterol from farnesyl diphosphate
Step 1 of 3: Squalene synthase, gene ERG9 (CAGL0M07095g), UniProt Q9HGZ6, EC 2.5.1.21
  2 (2E,6E)-farnesyl diphosphate + NADPH + H(+) = squalene + 2 diphosphate + NADP(+) [RHEA:32295]
  2 (2E,6E)-farnesyl diphosphate + NADH + H(+) = squalene + 2 diphosphate + NAD(+) [RHEA:32299]
  Cofactors: Mg(2+)
  Location: Endoplasmic reticulum membrane; Multi-pass membrane protein
Step 2 of 3: Squalene monooxygenase, gene ERG1 (CAGL0D05940g), UniProt O13306, EC 1.14.14.17
  squalene + reduced [NADPH--hemoprotein reductase] + O2 = (S)-2,3-epoxysqualene + oxidized [NADPH--hemoprotein reductase] + H2O + H(+) [RHEA:25282]
  Cofactors: FAD
  Location: Microsome membrane; Multi-pass membrane protein. Endoplasmic reticulum membrane; Multi-pass membrane protein
  Function: Catalyzes the stereospecific oxidation of squalene to (S)-2,3-epoxysqualene, and is considered to be a rate-limiting enzyme in steroid biosynthesis.
  Evidence for the pathway: by similarity

Pathway: lanosterol biosynthesis (terpene metabolism) in Candida glabrata (strain ATCC 2001 / BCRC 20586 / JCM 3761 / NBRC 0622 / NRRL Y-65 / CBS 138) (Yeast) (Nakaseomyces glabratus).
